SK UDPglcnac
Escherichia coli pathway, WikiPathways WP3641
Classified as: peptidoglycan biosynthetic pathway; glucose metabolism disease; glucose transport pathway

"Escherichia coli (E. Coli) contains a specific acyltransferase that derivatizes UDP-GlcNAc, which is the first obligatory reaction in the formation of lipid A (1-3), a unique glucosamine-based phospholipid that makes up the outer monolayer of the outer membrane of gram negative bacteria." (rephrased from Anderson et al,1993).

Interactions:
- N-acetylglucosamine binds ompF
- ompF leads to N-acetylglucosamine
- N-acetylglucosamine binds NagP
- N-acetylglucosamine binds nagE
- N-acetylglucosamine is converted to N-acetylglucosamine-6P (catalysed by nagE)
- N-acetylglucosamine is converted to GlcNAc (catalysed by NagP)
- NagP leads to GlcNAc
- GlcNAc is converted to GlcNAc-1P (catalysed by NagK)
- GlcNAc-1P + UTP is converted to UDP-GlcNAc (catalysed by trGlmU)
- UDP-GlcNAc -- NodC
- NodC leads to COS
- nagE leads to N-acetylglucosamine-6P
- N-acetylglucosamine-6P is converted to Glucosamine-6P + Acetate (catalysed by nagA)
- Glucosamine-6P is converted to Fructose-6P (catalysed by nagB)
- Glucosamine-6P leads to Glucosamine-1P (catalysed by glmM)
- Fructose-6P is converted to Glucose-6P (catalysed by pgi)
- Fructose-6P is converted to Glucosamine-6P (catalysed by glmS)
- Fructose-6P leads to [Glycolysis]
- Glucose-6P is converted to Fructose-6P (catalysed by pgi)
- [Glycolysis] leads to [Krebs cycle]
- [Krebs cycle] leads to [Electron transport chain]
- Glucosamine-1P leads to Glucosamine-6P (catalysed by glmM)
- Glucosamine-1P + Acetyl-CoA is converted to N-acetylglucosamine-1-P (catalysed by glmU)
- N-acetylglucosamine-1-P + UTP leads to UDP-N-acetylglucosamine (catalysed by GlmU)
- UDP-N-acetylglucosamine leads to (ftsW, murJ) (catalysed by (murG, murA); dashed line)
- UDP-N-acetylglucosamine -- NodC
- (ftsW, murJ) leads to peptidoglycan (PMID 30112777)
- peptidoglycan leads to ampG
- ampG leads to N-Acetylglucosamine (catalysed by nagZ; dashed line)
- N-Acetylglucosamine + ATP + Glutamine leads to N-acetylglucosamine-6P (catalysed by NagK; dashed line)
- glucose binds OmpF
- OmpF leads to Glucose
- Glucose binds ptsG
- Glucose is converted to Glucose-6P (catalysed by ptsG)
- ptsG leads to Glucose-6P
- Glycerol leads to Glycerol
- Glycerol binds glpF
- glpF leads to Glycerol
- Glycerol + ATP is converted to Glycerol-3P (catalysed by glpK)
- Glycerol-3P leads to [Gluconeogenesis]
- [Gluconeogenesis] leads to Fructose-6P
- ATP binds ptsG
- ATP binds nagE

Genes and proteins (18): glmU, pgi, nagK, glpK, nagZ, glmS, nagA, murG, glmM, ompF, glpF, ptsG, nagE, ftsW, murA, ampG, nagB, murJ

Metabolites: N-acetylglucosamine-6P (Wikidata Q27098230), peptidoglycan (CHEBI:8005), N-acetylglucosamine (Wikidata Q27225758), Glycerol-3P (CHEBI:26706), Glucosamine-6P (Wikidata Q55168356), Acetyl-CoA (CHEBI:15351), COS, Glucosamine-1P (HMDB0001109), N-acetylglucosamine-1-P (CHEBI:16446), N-Acetylglucosamine (CHEBI:506227), GlcNAc (CHEBI:506227), GlcNAc-1P (CHEBI:16446), UDP-N-acetylglucosamine (CHEBI:16264), glucose (CHEBI:17234), Glycerol (CHEBI:17754), Glucose (CHEBI:17234), Glucose-6P (Wikidata Q32778969), Fructose-6P (CHEBI:15946), UTP (CHEBI:46398), Glutamine (Wikidata Q181619), ATP (CHEBI:15422), Acetate (Wikidata Q212527), UDP-GlcNAc (CHEBI:16264)

Linked pathways: Glycolysis; Krebs cycle; Electron transport chain; Gluconeogenesis
Diagram labels: Extracellular space; Periplasm; Cytoplasm
Notes on components:
- Glycerol-3P: Added CheBI-group as ID
References:
- Xiaolong Liu et al. (2018) FtsW activity and lipid II synthesis are required for recruitment of MurJ to midcell during cell division in Escherichia coli Molecular microbiology 109.6: 855-884. PMID 30112777
- Anderson MS et al. (1993) UDP-N-acetylglucosamine acyltransferase of Escherichia coli. The first step of endotoxin biosynthesis is thermodynamically unfavorable. J Biol Chem. PMID 8366124